Pathway: phosphatidylcholine biosynthesis
Organism: Aspergillus clavatus (strain ATCC 1007 / CBS 513.65 / DSM 816 / NCTC 3887 / NRRL 1 / QM 1276 / 107)

Class: Phospholipid metabolism

Member: Phosphatidylethanolamine N-methyltransferase, gene cho2, UniProt A1C7T5, EC 2.1.1.17
  a 1,2-diacyl-sn-glycero-3-phosphoethanolamine + S-adenosyl-L-methionine = a 1,2-diacyl-sn-glycero-3-phospho-N-methylethanolamine + S-adenosyl-L-homocysteine + H(+) [RHEA:11164]
  Location: Endoplasmic reticulum membrane; Multi-pass membrane protein
  Evidence for the pathway: by sequence model
